EC 2.3.2.13: protein-glutamine gamma-glutamyltransferase (BRENDA) (part 11 of 15)
Reaction: protein glutamine + alkylamine = protein N5-alkylglutamine + NH3

Ivashkin, E.; Melnikova, V.; Kurtova, A.; Brun, N.R.; Obukhova, A.; Khabarova, M.Y.; Yakusheff, A.; Adameyko, I.; Gribble, K.E.; Voronezhskaya, E.E. Transglutaminase activity determines nuclear localization of serotonin immunoreactivity in the early embryos of invertebrates and vertebrates (2019), ACS Chem. Neurosci., 10, 3888-3899 .
Organisms: Mesocentrotus nudus, Scaphechinus mirabilis, Paracentrotus lividus
Protein: Q8T316 [Paracentrotus lividus]
Natural substrates and products: protein glutamine + 5-hydroxytryptamine -> protein N5-(5-hydroxy)tryptaminyl-glutamine + NH3 [Mesocentrotus nudus, Paracentrotus lividus, Scaphechinus mirabilis]; protein glutamine + alkylamine -> protein N5-alkylglutamine + NH3 [Mesocentrotus nudus, Paracentrotus lividus, Scaphechinus mirabilis]
Substrates and products: protein glutamine + 5-hydroxytryptamine -> protein N5-(5-hydroxy)tryptaminyl-glutamine + NH3 (immunohistochemic detection of 5-HT) [Mesocentrotus nudus, Paracentrotus lividus, Scaphechinus mirabilis]
Inhibitors (-): cystamine [Mesocentrotus nudus, Paracentrotus lividus, Scaphechinus mirabilis]; Monodansylcadaverine [Mesocentrotus nudus, Paracentrotus lividus, Scaphechinus mirabilis]
Function: physiological function (serotonin (5-hydroxytryptamine, 5-HT) is a key player in many physiological processes in both the adult organism and developing embryo. One of the mechanisms for 5-HT-mediated effects is covalent binding of 5-HT to the target proteins catalyzed by transglutaminases (serotonylation). In some cases, protein serotonylation (or generally monoaminylation) may lead to the formation of an active or inactive molecule that remains stable until its proteolytic degradation) [Mesocentrotus nudus, Paracentrotus lividus, Scaphechinus mirabilis]
Localisation: fluorescence immunohistochemical localization, overview. Brightest 5-HT-ir spots appear at the apical region of all ectodermal cells, and are not associated with nuclei of any cells [Mesocentrotus nudus, Scaphechinus mirabilis]; fluorescence immunohistochemical localization, overview. Most anti-5-HT staining is associated with nuclear material [Paracentrotus lividus]; nucleus [Paracentrotus lividus]
Source tissue: blastula [Mesocentrotus nudus, Paracentrotus lividus, Scaphechinus mirabilis]; ectoderm [Mesocentrotus nudus, Scaphechinus mirabilis]; embryo [Mesocentrotus nudus, Paracentrotus lividus, Scaphechinus mirabilis]; enzyme expression analysis and fluorescence histochemical localization, overview [Mesocentrotus nudus, Paracentrotus lividus, Scaphechinus mirabilis]
Names used: transglutaminase [Mesocentrotus nudus, Paracentrotus lividus, Scaphechinus mirabilis]; transglutaminase-like protein (UniProt) [Paracentrotus lividus]

Ohtake, K.; Mukai, T.; Iraha, F.; Takahashi, M.; Haruna, K.I.; Date, M.; Yokoyama, K.; Sakamoto, K. Engineering an automaturing transglutaminase with enhanced thermostability by genetic code expansion with two codon reassignments (2018), ACS Synth. Biol., 7, 2170-2176 .
Organisms: Streptomyces mobaraensis
Protein: P81453
Variants: engineering an automaturing transglutaminase with enhanced thermostability by genetic code expansion with two codon reassignments. The first amino acid, 3-chloro-L-tyrosine, is incorporated into microbial transglutaminase (MTG) in response to in-frame UAG codons to substitute for the 15 tyrosine residues separately. The two substitutions at positions 20 and 62 are found to each increase thermostability of the enzyme, while the seven substitutions at positions 24, 34, 75, 146, 171, 217, and 310 exhibit neutral effects. Then, these two stabilizing chlorinations are combined with one of the neutral ones, and the most stabilized variant is found to contain 3-chlorotyrosines at positions 20, 62, and 171, exhibiting a half-life 5.1fold longer than that of the wild-type enzyme at 60°C. Next, this MTG variant is further modified by incorporating the alpha-hydroxy acid analogue of Nepsilon-allyloxycarbonyl-L-lysine (AlocKOH), specified by the AGG codon, at the end of the N-terminal inhibitory peptide. The ester bond, thus incorporated into the main chain, efficiently self-cleaves under alkaline conditions (pH 11.0), achieving the autonomous maturation of the thermostabilized MTG in transformed Escherichia coli. Method, overview
Cloning: recombinant expression of engineered mutant enzyme in Escherichia coli
Names used: microbial transglutaminase; MTG; transglutaminase

Boehme, B.; Moritz, B.; Wendler, J.; Hertel, T.C.; Ihling, C.; Brandt, W.; Pietzsch, M. Enzymatic activity and thermoresistance of improved microbial transglutaminase variants (2020), Amino Acids, 52, 313-326 .
Organisms: Streptomyces mobaraensis
Protein: P81453
Natural substrates and products: protein glutamine + alkylamine -> protein N5-alkylglutamine + NH3
Substrates and products: beta-casein glutamine + hydroxylamine -> beta-casein N5-hydroxylglutamine + NH3; CBZ-Gln-Gly-OH + hydroxylamine -> CBZ-Gln(gamma-monohydroxamate)-Gly + NH3
KM: 3.53 mM for CBZ-Gln-Gly-OH (recombinant mutant TG16, pH 6.0, 37°C); 4.02 mM for CBZ-Gln-Gly-OH (recombinant mutant S2P, pH 6.0, 37°C); 8.55 mM for CBZ-Gln-Gly-OH (recombinant wild-type enzyme, pH 6.0, 37°C)
kcat: 27.37 s-1 for CBZ-Gln-Gly-OH (recombinant wild-type enzyme, pH 6.0, 37°C); 32.18 s-1 for CBZ-Gln-Gly-OH (recombinant mutant TG16, pH 6.0, 37°C); 33.92 s-1 for CBZ-Gln-Gly-OH (recombinant mutant S2P, pH 6.0, 37°C)
kcat/KM: 3.2 mM-1 s-1 for CBZ-Gln-Gly-OH (recombinant wild-type enzyme, pH 6.0, 37°C); 8.4 mM-1 s-1 for CBZ-Gln-Gly-OH (recombinant mutant S2P, pH 6.0, 37°C); 9.1 mM-1 s-1 for CBZ-Gln-Gly-OH (recombinant mutant TG16, pH 6.0, 37°C)
Variants: H289Y (site-directed mutagenesis); K269S (site-directed mutagenesis); K294L (site-directed mutagenesis); NG257S (site-directed mutagenesis); S23Y/S24N (site-directed mutagenesis); S2P (site-directed mutagenesis, the mutant shows increased activity compared to wild-type); S2P/S23Y/S24N/H289Y/K294L (site-directed mutagenesis, the mutant TG16 shows 19fold reduced thermal stability/half-life at 60°C compared to wild-type enzyme, differential scanning fluorimetry, the transition point of thermal unfolding is increased by 7.9°C compared to wild-type. The inactivation process follows a pseudo-first-order reaction which is accompanied by irreversible aggregation and intramolecular self-crosslinking of the enzyme. The increased thermoresistance is caused by a higher backbone rigidity as well as increased hydrophobic interactions and newly formed hydrogen bridges, molecular dynamics simulations, overview. The mutant shows increased activity compared to wild-type)
pH optimum: 6 (assay at)
Temperature optimum: 37 °C (assay at)
Thermal stability: 60 °C (the S2P/S23Y/S24N/H289Y/K294L mutant shows 19fold reduced thermal stability/half-life at 60°C compared to wild-type enzyme, differential scanning fluorimetry, the transition point of thermal unfolding is increased by 7.9°C compared to wild-type. The inactivation process follows a pseudo-first-order reaction which is accompanied by irreversible aggregation and intramolecular self-crosslinking of the enzyme. The increased thermoresistance is caused by a higher backbone rigidity as well as increased hydrophobic interactions and newly formed hydrogen bridges, molecular dynamics simulations, kinetics, overview)
Cloning: recombinant expression of N-terminally His-tagged wild-type and mutant enzymes in Escherichia coli strain BL21Gold (DE3)
Purification: recombinant His-tagged wild-type and mutant enzymes from Escherichia coli strain BL21Gold (DE3) by nickel affinity chromatography
Names used: microbial transglutaminase; MTG

Yu, C.M.; Zhou, H.; Zhang, W.F.; Yang, H.M.; Tang, J.B. Site-specific, covalent immobilization of BirA by microbial transglutaminase A reusable biocatalyst for invitro biotinylation (2016), Anal. Biochem., 511, 10-12 .
Organisms: Streptomyces mobaraensis
Protein: P81453
Variants: development and evaluation of a method for production of a reusable immobilized recombinant His-tagged Escherichia coli biotin ligase (BirA) onto amine-modified magnetic microspheres (MMS) via covalent cross-linking catalyzed using microbial transglutaminase (MTG). The site-specifically immobilized BirA exhibited approximately 95% of enzymatic activity of the free BirA, and without a significant loss in intrinsic activity after 10 rounds of recycling. Method, overview
Application: biotechnology (use of MTG to site-specifically and covalently immobilize a substrate peptide-tagged protein, e.g. BirA, to a support, i.e. amine-modified magnetic microspheres (MMS))
Names used: microbial transglutaminase; MTG

Zhuang, R.; Khosla, C. Substrates, inhibitors, and probes of mammalian transglutaminase 2 (2020), Anal. Biochem., 591, 113560 .
Organisms: Homo sapiens
Protein: TGM2 (P21980)
Natural substrates and products: beta-crystallin glutamine + alkylamine -> beta-crystallin N5-alkylglutamine + NH3 (beta-crystallin, a major structural protein of the eye lens, is an archetypal TG2 substrate. Its target Gln residue is localized to a peptide sequence denoted A25 (TVQQEL), and is crosslinked to a Lys residue near the C-terminus of the same protein); fibronectinglutamine + alkylamine -> fibronectin N5-alkylglutamine + NH3 (the 220 kDa fibronectin monomer harbors multiple Gln residues susceptible to TG2 modification, including sites within its N-terminal collagen/fibrinbinding domain, its central (RGD-containing) integrin-binding domain, and its C-terminal glycosaminoglycan-binding domain. In addition, its N-terminal domain also harbors a high-affinity non-covalent docking site for TG2); certain gluten peptides are excellent TG2 substrates, prompting analysis of the enzyme's substrate specificity. The most favorable substrates appear to harbor a reactive Gln within a Q-X-P motif, whereas sequences containing Q-P, Q-G, Q-X-X-P, or Q-X-X-G motifs are not recognized (X denotes any amino acid). A random 7-mer peptide library yields GQQQTPY, GLQQASV and WQTPMNS as preferred substrates of TG2; protein glutamine + alkylamine -> protein N5-alkylglutamine + NH3; transforming growth factor-beta glutamine + alkylamine -> transforming growth factor-beta N5-alkylglutamine + NH3
Substrates and products: beta-crystallin glutamine + alkylamine -> beta-crystallin N5-alkylglutamine + NH3; fibronectinglutamine + alkylamine -> fibronectin N5-alkylglutamine + NH3; enzyme transglutaminase 2 (TG2) can catalyze deamidation or alternatively transamidation of selected Gln residues in proteins and peptides. It is also known to harbor other enzymatic properties, including protein disulfide isomerase, GTP-dependent signal transduction, and ATP dependent protein kinase activity
Cofactors: ERp57 (TG2 cofactors TRX and ERp57 reversibly regulate TG2 in a redox-dependent manner, and act as on and off switches for the active enzyme); thioredoxin (TRX, TG2 cofactors TRX and ERp57 reversibly regulate TG2 in a redox-dependent manner, and act as on and off switches for the active enzyme)
Metals and ions: Ca2+ (transglutaminase activity requires multiple Ca2+ ions)
Inhibitors (-): 5-biotinamido pentylamine (5BP, 5BP is widely used in chromogenic TG2 assays, based on the ability of streptavidin conjugates to recognize its biotin substituent with high specificity); 6-diazo-5-oxo-L-norleucine (DON); monodansyl cadaverine (MDC); peptide harboring Gln mimics, e.g. 6-diazo-5-oxo-L-norleucine, have the potential to show considerably higher specificity for TG2 than the amine inhibitors. Non-hydrolyzable GTP analogs (e.g. 5'-guanylyl imidodiphosphate) are also inhibitors of TG2 activity. Because of the tight coupling between the GTP binding site and the transamidase/deamidase active site of TG2, these ligands act as competitive inhibitors of both the GTPase and transglutaminase activities of this enzyme
Function: evolution (as a member of the transglutaminase family, transglutaminase 2 (TG2) can catalyze deamidation or alternatively transamidation of selected Gln residues in proteins and peptides. Redox regulation unique to TG2 and evolved relatively recently, TG2 homologues in other vertebrates appear to lack this structure feature); metabolism (regulation of human TG2, overview. Redox regulation unique to this isozyme); transglutaminase 2 (TG2) is the only mammalian transglutaminase to harbor the conserved Cys-triad; physiological function (enzyme transglutaminase 2 (TG2) catalyzes deamidation or alternatively transamidation of selected Gln residues in proteins and peptides. As TG2 is natively inactive, TRX is able to reduce the vicinal disulfide bond between C370-C371 to activate TG2, and ERp57 can oxidize the disulfide between C230 and C370 to catalytically inactivate the enzyme. Redox regulation of human TG2, overview. The 220 kDa fibronectin monomer harbors multiple Gln residues susceptible to TG2 modification, including sites within its N-terminal collagen/fibrinbinding domain, its central (RGD-containing) integrin-binding domain, and its C-terminal glycosaminoglycan-binding domain. In addition, its N-terminal domain also harbors a high-affinity non-covalent docking site for TG2. Remarkably, the biogenic amine serotonin can serve as an effective nucleophile in TG2-catalyzed modification of fibronectin; this post-translational modification of fibronectin appears to be a biomarker of pulmonary hypertension in humans as well as cellular and animal models of the disease. Like fibronectin, a number of other proteins comprising the extracellular matrix have been shown to harbor TG2-reactive sites. Amongst these, TG2-catalyzed crosslinking of the amino-propeptide of type III collagen onto the mature collagen fibril and the oligomerization of osteonectin in the matrix of differentiating cartilage represent especially intriguing examples, notwithstanding very limited insight into their biological relevance. TG2 catalyzes an early step in the activation of transforming growth factor-beta (TGF-beta) by crosslinking latent TGF-beta binding protein (LTBP) to the extracellular matrix. Two classes of non-physiological substrates of TG2 warrant attention. The first includes peptides derived from dietary gluten)
Crystal structure: human TG2 has been crystallized in its GDP- and GTP-bound form (PDB IDs 1KV3, 4PYG), in complex with ATP (PDB ID 3LY6), and with alternative inhibitors bound to its transamidase site within the alpha/beta-catalytic domain (PDB IDs 2Q3Z, 3S3J, 3S3P, 3S3S), structure modeling, analysis, overview
Names used: TG2; transglutaminase 2

Razavian, S.; Kashfi, A.; Khoshraftar, Z. Purification of bovine liver transglutaminase by gel filtration (2020), Appl. Biol. Chem., 63, 6 .
Organisms: Bos taurus
Natural substrates and products: protein glutamine + alkylamine -> protein N5-alkylglutamine + NH3
Substrates and products: N-CBZ-Glu-Gly + hydroxylamine -> CBZ-Glu-(gamma-monohydroxamate)-Gly + NH3
Metals and ions: Ca2+ (required, best activating at 6 mM)
Inhibitors (-): NaCl (20% inhibition at 15 mM)
Specific activity: 0.3 µmol/min/mg (purified enzyme, pH 6.0, 37°C)
Function: physiological function (transglutaminases (TGase) catalyze the acyl transfer reaction between a free amine group (e.g. in a protein or peptide-bound lysine or an amine) and the gamma-carboxy amide group of proteins or peptide bound glutamine thus leading to the modification of proteins. When an epsilon-amino group of a peptide bound lysine acts as a acyl acceptor, isopeptide bond is formed between the glutamine and lysine residues in them, introducing both inter- and intramolecular covalent cross-links, resulting in the polymerization of the proteins)
Source tissue: liver
pH optimum: 8
pH range: 4-10 (activity range)
Temperature optimum: 45 °C
Temperature range: 15-65 °C (activity range, over 40% of maximal activity at 30-60°C)
pH stability: 4-8.5 (the purified enzyme is stable between pH 6.5 and 8.0 when incubated for 30 min at 35°C. 70% residual activity above pH 7.0, loss of activity below pH 4.0 and above pH 8.5)
Thermal stability: 50 °C (purified enzyme, stable at for at least 60 min); 55 °C (purified enzyme, loss of 40% activity after 60 min)
Purification: native enzyme from liver by gel filtration and ultrafiltration
Names used: TGase; transglutaminase

Chan, S.K.; Lim, T.S. Bioengineering of microbial transglutaminase for biomedical applications (2019), Appl. Microbiol. Biotechnol., 103, 2973-2984 .
Organisms: Streptomyces mobaraensis
Protein: P81453
Natural substrates and products: protein glutamine + alkylamine -> protein N5-alkylglutamine + NH3
Substrates and products: the enzyme also catalyzes the deamination of amines. Glutamine is recognised as the acyl donor substrate by TGases due to the gamma-carboxyamide group. N-Benzyloxycarbonyl-L-glutaminylglycine (CBZ-Gln-Gly) is the standard glutamine peptide substrate used for TGases. Acyl acceptor substrates and acyl donor substrates, overview. The mTGase enzyme was reported to recognise L-isomer of lysine slightly more than its D-isomer when incorporated into a Z-Gln-Gly motif
Function: malfunction (the removal of the pro-sequence region using proteases results in the active site of the mature enzyme to be revealed to initiate the reaction); mTGase structure-function relationship, overview. The active site is a single cysteine (C64) residing at the bottom cleft of the crystal structure (PDB ID 3IU0) where it forms a catalytic triad with the aspartic acid (D255) and histidine (H274) residues. The pro-sequence region is vital for enzyme folding and inhibition of enzyme activation within the cells to avoid detrimental cross-linking of cytosolic proteins. The enzyme structure has a wide active site cleft position that accommodates the alpha-helix pro-sequence. This unique attribute explains the broad substrate specificity for acyl donors which allows for additional flexibility in the active site to accommodate a less specific substrate, overview
Variants: development of enzyme engineering to improve, alter, or customise the functional properties of mTGase, e.g. thermoengineering for better heat stability and heat sensitivity, overview. The N-termius of mTGase is an important region that influences the thermal properties of the enzyme due to the fact that all single-point mutations related to the altered thermal properties are located in this area, random mutagenesis. Semirational mutagenesis is also successful to isolate mTGase variants with increased thermostabilities. Seven hot spot residues, which are reported to be the thermostabilizing sites, are mutated for the generation of mutant libraries to screen for thermostable variants. Later, variants with single amino acid substitution comprising of the highest thermostabilities are mixed by DNA shuffling to generate a secondary library for screening. Finally, the variants with improved thermostabilities are isolated via standard assay. For production of soluble enzyme, introduction of a fusion partner with the extension of the N-terminal region to contain few LacZ residues followed by the first 20 residues of enzyme purine nucleoside phosphorylase is done. This strategy results in the accumulation of high levels of mTGase in the cytoplasm. The thermoinducible expression system yields a lower protein yield but produces the enzyme with a higher specificity as no major modification is done to the enzyme making it preferable compared to constitutive expression system
Application: biotechnology (developments in mTGase engineering together with its role in biomedical applications including biomaterial fabrication for tissue engineering and biotherapeutics, overview); food industry (the enzyme is widely exploited in the meat processing industries. Enzyme mTGase is also widely applied in other food and textile industries by catalysing the formation of isopeptide bonds between peptides or protein substrates); medicine (developments in mTGase engineering together with its role in biomedical applications including biomaterial fabrication for tissue engineering and biotherapeutics, biomedical engineering, overview); synthesis (the enzyme is used for biomaterial fabrication for tissue engineering, e.g. from gelatin, evaluation, overview)
Names used: microbial transglutaminase; MTGase; transglutaminase

Wells, E.A.; Anderson, M.A.; Zeczycki, T.N. 15(V/K) kinetic isotope effect and steady-state kinetic analysis for the transglutaminase 2 catalyzed deamidation and transamidation reactions (2018), Arch. Biochem. Biophys., 643, 57-61 .
Organisms: Homo sapiens
Protein: TGM2 (P21980)
Natural substrates and products: protein glutamine + alkylamine -> protein N5-alkylglutamine + NH3
Substrates and products: significant differences in the 15(V/K) KIEs on NH3 release determined for the deamidation (0.2%) and the transamidation (2.3%) of Z-Gln-Gly suggest the rate-limiting steps of TG2 active site acylation are dependent on the presence of the acyl acceptor. Substrate-induced conformational changes may play a role in promoting catalysis, mechanism, overview; Z-Gln-Gly + putrescine -> ?
Metals and ions: Ca2+ (Ca2+-dependent enzyme)
KM: 15(V/K) kinetic isotope effect and steady-state kinetic analysis for the transglutaminase 2 catalyzed deamidation and transamidation reactions
Function: physiological function (the Ca2+-dependent deamidation and transamidation activities of transglutaminase 2 are important to numerous physiological and pathological processes)
Names used: TG2; transglutaminase 2

Yamane, M.; Sugimura, K.; Kawasaki, H.; Tatsukawa, H.; Hitomi, K. Analysis on transglutaminase 1 and its substrates using specific substrate peptide in cultured keratinocytes (2016), Biochem. Biophys. Res. Commun., 478, 343-348 .
Organisms: Homo sapiens
Protein: TGM1 (P22735)
Natural substrates and products: Alfa-crystallin B glutamine + pentylamine -> Alfa-crystallin B N5-pentylglutamine + NH3; cornifin-A glutamine + pentylamine -> cornifin-A N5-pentylglutamine + NH3 (cornifin-A is SPR1); desmoplakin glutamine + pentylamine -> desmoplakin N5-pentylglutamine + NH3; epiplakin glutamine + pentylamine -> epiplakin N5-pentylglutamine + NH3; hornein glutamine + pentylamine -> hornein N5-pentylglutamine + NH3; involucrin glutamine + pentylamine -> involucrin N5-pentylglutamine + NH3; junction plakoglobin glutamine + pentylamine -> junction plakoglobin N5-pentylglutamine + NH3; kallikrein-10 glutamine + pentylamine -> kallikrein-10 N5-pentylglutamine + NH3; several substrate candidates of TG1 that may be essential for cornified envelope formation are identified and characterized; plasminogen activator inhibitor 2 glutamine + pentylamine -> plasminogen activator inhibitor 2 N5-pentylglutamine + NH3; protein glutamine + alkylamine -> protein N5-alkylglutamine + NH3; protein S100A10 glutamine + pentylamine -> protein S100A10 N5-pentylglutamine + NH3; SPR2D glutamine + pentylamine -> SPR2D N5-pentylglutamine + NH3
Substrates and products: YENHKLPSSWPF + alkylamine -> Y-N5-alkylglutaminyl-NHKLPSSWPF + NH3 (N-terminally biotinylated peptide substrate); YEQHKLPSSWPF + pentylamine -> Y-N5-pentylglutaminyl-QHKLPSSWPF + NH3 (N-terminally biotinylated peptide substrate)
Metals and ions: Ca2+ (required for activity)
Function: physiological function (transglutaminase (TGase) catalyzes protein cross-linking reactions essential for several biological processes. In differentiating keratinocytes, TG1 (keratinocyte-type) is crucial for the cross-linking of substrate proteins required for the complete formation of the cornified envelope, a proteinaceous supermolecule located in the outermost layer of the epidermis)
Localisation: plasma membrane (isozyme TG1 is mainly attached to the plasma membrane)
Source tissue: epidermis; keratinocyte (neonate keratinoycte cell culture); skin
Names used: TGase; transglutaminase; transglutaminase 1

Liu, Y.; Huang, L.; Shan, M.; Sang, J.; Li, Y.; Jia, L.; Wang, N.; Wang, S.; Shao, S.; Liu, F.; Lu, F. Enhancing the activity and thermostability of Streptomyces mobaraensis transglutaminase by directed evolution and molecular dynamics simulation (2019), Biochem. Eng. J., 151, 107333 .
Organisms: Streptomyces mobaraensis
Protein: P81453
Natural substrates and products: protein glutamine + alkylamine -> protein N5-alkylglutamine + NH3
Substrates and products: N-CBZ-Glu-Gly + hydroxylamine -> CBZ-Glu-(gamma-monohydroxamate)-Gly + NH3
Function: molecular dynamics simulations
Variants: E164L (site-directed mutagenesis, the E164L mutant exhibits a 1.95fold increased specific activity and 1.66fold increased half-life at 50°C compared to wild-type. The molecular dynamics (MD) simulation results indicate that the mutation Glu164Leu results in weaker interactions of Asp159-Glu164 and Gly228-Leu231, leading to the enhanced instability of Ile240-Asn253 linked to Gly228-Leu231 by eight residues. It further causes reduced interactions between loop region 1 (Ile240-Asn253) and loop region 2 (His277-Met288), facilitating the access of substrate molecule to the active site. Structure-activity relationship for MTG adapted to high temperature conditions. Enhancing activity and thermostability of Streptomyces mobaraensis transglutaminase by directed evolution, Molecular mechanism of improved activity of E164L analyzed by molecular dynamics simulations)
pH optimum: 6 (recombinant enzyme)
pH range: 4-9 (activity range, wild-type and mutant enzyme, profiles overview)
Temperature optimum: 50 °C (recombinant enzyme)
Temperature range: 20-60 °C (activity range, wild-type and mutant enzyme, profiles overview)
pH stability: 7 (after treatment at 50°C and pH 7.0 for 60, 80, 100, and 120 min, respectively, recombinant mutant E164L maintains 60%, 41%, 29%, and 16% of its original activity)
Thermal stability: 50 °C (after treatment at 50°C and pH 7.0 for 60, 80, 100, and 120 min, respectively, recombinant mutant E164L maintains 60%, 41%, 29%, and 16% of its original activity)
Cloning: recombinant expression of wild-type and mutant enzymes in Corynebacterium glutamicum strain ATCC 13032, subcloning in Escherichia coli strain DH5alpha
Names used: MTG; transglutaminase

Erguelen, E.; Becsi, B.; Csomos, I.; Fesues, L.; Kanchan, K. Identification of DNAJA1 as a novel interacting partner and a substrate of human transglutaminase 2 (2016), Biochem. J., 473, 3889-3901 .
Organisms: Homo sapiens
Protein: TGM2 (P21980)
Natural substrates and products: protein glutamine + alkylamine -> protein N5-alkylglutamine + NH3
Substrates and products: N,N'-dimethyl casein glutamine + monodansylcadaverine -> ? (the enzymatic activity of TG2 is determined by measuring the fluorescence of monodansylcadaverine (MDC) crosslinking to N,N'-dimethyl casein upon exposure)
Metals and ions: Ca2+ (required)
Activators (+): DNAJA1 facilitates and stabilizes in vitro cross-linking activity of TG2. The molecular co-chaperone, DNAJA1, is an interacting partner of human isozyme TG2. DNAJA1 interacts with the open form of TG2 and regulates its transamidation activity under both in vitro and in situ conditions. DNAJA1 does not affect the enzyme activity. DNAJA1 and TG2 are reported to regulate common pathological conditions such as neurodegenerative disorders and cancer, molecular mechanisms, interaction analysis, overview
KM: the kinetic parameters of TG2 for DMC substrate in the presence and absence of DNAJA1 are estimated by Michaelis-Menten and Lineweaver-Burk plots; 0.0176 mM for N,N'-dimethyl casein glutamine (pH 7.5, 37°C, recombinant TG2 without DNAJA1)
kcat: 1.5 s-1 for N,N'-dimethyl casein glutamine (pH 7.5, 37°C, recombinant TG2 without DNAJA1)
kcat/KM: 85.2 mM-1 s-1 for N,N'-dimethyl casein glutamine (pH 7.5, 37°C, recombinant TG2 without DNAJA1)
Function: evolution (transglutaminase 2 (TG2) is a ubiquitously expressed multifunctional member of the transglutaminase enzyme family); metabolism (transglutaminase 2 (TG2) is a ubiquitously expressed multifunctional member of the transglutaminase enzyme family. It is implicated to have roles in many physiological and pathological processes such as differentiation, apoptosis, signal transduction, adhesion and migration, wound healing and inflammation. TG2 has various intra- and extra-cellular interacting partners, which contribute to these processes. The molecular co-chaperone, DNAJA1, is an interacting partner of human isozyme TG2. DNAJA1 and TG2 are reported to regulate common pathological conditions such as neurodegenerative disorders and cancer); the catalytic core domain of TG2 is essential for the TG2-DNAJA1 interaction, mass spectrometry analysis. In contrast, the cross-linking activity of TG2 is not essential for the interaction since DNAJA1 also interacts with the catalytically inactive form of TG2. DNAJA1 interacts with the open form of TG2 and regulates its transamidation activity under both in vitro and in situ conditions; physiological function (DNAJA1 interacts with the open form of TG2 and regulates its transamidation activity under both in vitro and in situ conditions. DNAJA1 and TG2 are reported to regulate common pathological conditions such as neurodegenerative disorders and cancer, molecular mechanisms, overview)
Variants: generation of stable cell lines of HEK-293T AD cells overexpressing human TG2. Generation of domain variants of TG2, i.e. GST-TG2DELTAbeta-barrel2, full-length TG2, GST-CAT, GST-TG2DELTAbeta-sandwich, GST-TG2DELTAbeta-barrel1, GST-TG2DELTACAT
pH optimum: 7.5 (assay at)
Temperature optimum: 37 °C (assay at)
Cloning: recombinant expression of GST-tagged full-length TG2 V224 and truncated G224 variants in Escherichia coli strain Rosetta 2 (DE3)
Purification: recombinant GST-tagged full-length TG2 V224 and G224 variants from Escherichia coli strain Rosetta 2 (DE3) by glutathione affinity chromatography
Names used: TG2; transglutaminase 2

Spolaore, B.; Raboni, S.; Satwekar, A.A.; Grigoletto, A.; Mero, A.; Montagner, I.M.; Rosato, A.; Pasut, G.; Fontana, A. Site-specific transglutaminase-mediated conjugation of interferon alpha-2b at glutamine or lysine residues (2016), Bioconjug. Chem., 27, 2695-2706 .
Organisms: Streptomyces mobaraensis
Protein: P81453
Substrates and products: site-specific transglutaminase-mediated conjugation of interferon alpha-2b at glutamine or lysine residues. Reactivity of IFN alpha-2b to microbial transglutaminase (TGase) allows site-specific conjugation of this protein drug. Production of two monoderivatized isomers of IFN with high yields, mass spectrometry analysis of the two conjugates indicating that they are exclusively modified at the level of Gln101 if the protein is reacted in the presence of an amino-containing ligand (i.e. dansylcadaverine) or at the level of Lys164 if a glutamine-containing molecule is used (i.e. carbobenzoxy-L-glutaminyl-glycine, ZQG). The enzyme is absolutely specific, among the 10 Lys and 12 Gln residues of the protein, only Gln101 and Lys164 are located in highly flexible protein regions
Variants: site-specific transglutaminase-mediated conjugation of interferon alpha-2b at glutamine or lysine residues
Application: synthesis (TGase can be used for the development of site-specific derivatives of IFN alpha-2b possessing interesting antiviral and pharmacokinetic properties)
Names used: microbial transglutaminase; TGase

Spidel, J.L.; Vaessen, B.; Albone, E.F.; Cheng, X.; Verdi, A.; Kline, J.B. Site-specific conjugation to native and engineered lysines in human immunoglobulins by microbial transglutaminase (2017), Bioconjug. Chem., 28, 2471-2484 .
Organisms: Streptomyces mobaraensis
Protein: P81453
Natural substrates and products: protein glutamine + alkylamine -> protein N5-alkylglutamine + NH3
Substrates and products: site-specific conjugation to native and engineered lysines in human immunoglobulins by microbial transglutaminase, overview. ESI-MS analysis of antibodies incubated with an acyl donor substrate and enzyme MTG, performed by incubation with ZQG-biotin and MTG at 37°C overnight followed by digestion with IdeS to generate Fab'2 and Fc fragments. A positive-control peptide with two known lysine acyl acceptor sites (GGSTKHKIPGGS) is genetically fused to the C-terminus of mAb1 HC or LC (HC-KTag or LC-KTag, respectively) and analyzed for transamidation. The addition of the KTag to the HC C-terminus blocks removal of Lys447, thereby allowing MTG to utilize Lys447 as an acyl acceptor site. Effect of single C-terminal amino acids on transamidation of HC Lys447, and analysis of transamidation of single lysine substitutions in gamma, iota, kappa, and lambda constant regions, overview. Optimal transamidation of an LC C-terminal lysine requires a spacer between Cys214 and the lysine. Analysis of transamidation of select single lysine substitutions, conducted by incubating samples with ZQG-biotin and MTG at 37°C overnight. Mutational analysis of binding sites
Variants: utility of single lysine substitutions and the C-terminal Lys447 for engineering efficient acyl acceptor sites suitable for site-specific conjugation to a range of glutamine-based acyl donor substrates. Because recombinant mAbs lack the C-terminal Lys447 due to cleavage by carboxypeptidase B in the production cell host, it is analyzed if blocking the cleavage of Lys447 by the addition of a C-terminal amino acid can result in transamidation of Lys447 by a variety of acyl donor substrates. MTG efficiently transamidates Lys447 in the presence of any nonacidic, nonproline amino acid residue at position 448. Scanning mutagenesis of the hinge region in a Fab' fragment reveals sites of transamidation that are not reactive in the context of the full-length mAb. A positive-control peptide with two known lysine acyl acceptor sites (GGSTKHKIPGGS) is genetically fused to the C-terminus of mAb1 HC or LC (HC-KTag or LC-KTag, respectively) and analyzed for transamidation. The addition of the KTag to the HC C-terminus blocks removal of Lys447, thereby allowing MTG to utilize Lys447 as an acyl acceptor site. Mutational analysis of binding sites
Application: biotechnology (in production of homogeneous antibody-drug conjugates, the enzyme is useful for site-specific conjugation of glutamine-based acyl donor substrates and drugs to native and engineered lysines in human immunoglobulins by microbial transglutaminase, overview)
Names used: microbial transglutaminase